# The Type B Influenza Virus NB Channel (NB-C) Family (TC 1.A.32)

Transporter Classification Database family. Class 1: Channels/Pores; subclass 1.A: α-Type Channels. 3 transport systems.

1.A.32.1.1  NB glycopeptide Viruses NB of influenza virus type B
Substrates: ion
Protein: NB (P16204) - Glycoprotein NB - Influenza B virus (strain B/Singapore/222/1979) - 1 TMS - Membrane / Single-pass type I membrane protein
PMIDs: 1695410
Pfam: PF04159

1.A.32.1.2  Uncharacterized protein of 83 aas and 1 TMS.
Example: UP of Influenza B virus (B/Shanghai)
Protein: D8VNQ4 - Neuraminidase - Influenza B virus (B/Shanghai/N37/2008) - 1 TMS

1.A.32.1.3  Neuraminidase, NB-NA, of 468 aas and possibly two TMSs. The first is N-terminal and forms a large hydrophobic peak, while the second is C-terminal and forms a small hydrophobic peak. 1.A.32.1.1 corresponds in sequence to the N-terminal 41 aas of this protein.
Example: Neuraminidase of Influenza B virus
Protein: A4JYY8 - Neuraminidase - Influenza B virus (B/Temple/B1166/2001) - 1 TMS - Membrane / Single-pass type II membrane protein